pro (ZFIN:ZDB-GENE-070117-2284)
Organism: Danio rerio
Type: Gene Ontology causal activity model

Annotated activities:
- ZDB-GENE-070117-2284 acts causally upstream of or within notochord development [mutant phenotype: PMID 9007234]